# Probable 4-hydroxy-2-oxoglutarate aldolase, mitochondrial (gene HOGA1, UniProt Q86XE5, HMDBP11784, locus 10q24.2); also called Dihydrodipicolinate synthase-like, Probable 2-keto-4-hydroxyglutarate aldolase, Protein 569272, DHDPS-like protein, Probable KHG-aldolase

Organism: Homo sapiens
EC: 4.1.3.16
Specific function: Catalyzes the final step in the metabolic pathway of hydroxyproline (Probable).

## Associated metabolites
4-Hydroxy-2-oxoglutaric acid; Pyruvic acid; Glyoxylic acid

## Gene Ontology
Biological process: oxalate metabolic process; glyoxylate catabolic process; pyruvate biosynthetic process; 4-hydroxyproline catabolic process
Cellular component: mitochondrion
Molecular function: 4-hydroxy-2-oxoglutarate aldolase activity; protein homodimerization activity